(Gal)3 (GlcNAc)1
KEGG glycan G07493

## Properties
* Mass: 707.6
* Composition: (Gal)3 (GlcNAc)1

## Cross-references
* CCSD:
* GlyTouCan: G82526KT
* JCGGDB: JCGG-STR013247
